multiple organisms: enzymatic reactions outside pathways, EC 2.1 (part 1 of 2)

Source: MetaCyc

Reactions (part 1 of 2):
- S-adenosyl-L-methionine + a cytidine1409 in 16S rRNA => S-adenosyl-L-homocysteine + a 2'-O-methylcytidine1409 in 16S rRNA + H+ (EC 2.1.1.227; RXN-12462)
   enzyme: 16S rRNA (cytidine1409-2'-O)-methyltransferase [Mycobacterium tuberculosis], encoded by tlyA (Rv1694)
- S-adenosyl-L-methionine + a cytosine in DNA => a 5-methylcytosine in DNA + S-adenosyl-L-homocysteine + H+ (EC 2.1.1.37; DNA-CYTOSINE-5--METHYLTRANSFERASE-RXN)
   enzyme: DNA (cytosine-5) methyltransferase [Rattus norvegicus], encoded by Dnmt1 (Q9Z330); inhibited by S-adenosyl-L-homocysteine (competitive)
   enzyme: DNA-cytosine methyltransferase [Escherichia coli], encoded by dcm (b1961); inhibited by S-tubercidinylhomocysteine (competitive), S-adenosyl-L-homocysteine (competitive); located in cytosol
- S-adenosyl-L-methionine + 3,3'-di-O-methyl-4alpha-mannobiose => 1,3,3'-tri-O-methyl-4alpha-mannobiose + S-adenosyl-L-homocysteine + H+ (EC 2.1.1.365; RXN-21046)
   enzyme: MMP 1-O-methyltransferase [Mycolicibacterium hassiacum], encoded by met1 (C731_4163)
- S-adenosyl-L-methionine + an N2 dimethylguanine26/guanine27 in tRNA => an N2-dimethylguanine26/N2-methylguanine27 + S-adenosyl-L-homocysteine + H+ (EC 2.1.1.215; RXN-12380)
   enzyme: tRNA (guanine27-N2-methyltransferase [Aquifex aeolicus], encoded by trm1 (aq_841)
- S-adenosyl-L-methionine + uridine2552 in 23S rRNA => a 2'-O-methyluridine2552 in 23S rRNA + S-adenosyl-L-homocysteine + H+ (EC 2.1.1.166; RXN-11845)
   enzyme: 23S rRNA 2'-O-ribose U2552 methyltransferase [Escherichia coli], encoded by rlmE (b3179); located in cytosol
- S-adenosyl-L-methionine + a [protein]-L-β-isoaspartate => S-adenosyl-L-homocysteine + a protein L-β-isoaspartate α-methyl ester (EC 2.1.1.77; 2.1.1.77-RXN)
   enzyme: Protein-L-isoaspartate(D-aspartate) O-methyltransferase [Homo sapiens], encoded by PCMT1 (P22061); located in cytosol
   enzyme: L-isoaspartate protein carboxylmethyltransferase [Escherichia coli], encoded by pcm (b2743); located in cytosol
- S-adenosyl-L-methionine + phenylethanolamine => H+ + S-adenosyl-L-homocysteine + N-methylphenylethanolamine (EC 2.1.1.28; 2.1.1.28-RXN)
   enzyme: phenylethanolamine N-methyltransferase [Homo sapiens], encoded by PNMT (P11086)
- S-adenosyl-L-methionine + a [ribosomal protein L3]-L-glutamine => a [ribosomal protein L3]-N5-methyl-L-glutamine + S-adenosyl-L-homocysteine + H+ (EC 2.1.1.298; RXN0-1241)
   enzyme: protein-glutamine N-methyltransferase [Escherichia coli], encoded by prmB (b2330); located in cytosol
- S-adenosyl-L-methionine + 8-hydroxy-7-methoxy-flavone => H+ + S-adenosyl-L-homocysteine + 7,8-dimethoxy-flavone (EC 2.1.1.-; RXN-14660)
   enzyme: 8-hydroxy-7-methoxyflavone methyltransferase, gene not recorded (protein flavonoid 8-O-methyltransferase); cofactors: Mg2+; inhibited by gardenin B
   enzyme: enzyme [Ocimum basilicum], encoded by F8OMT-1
- S-adenosyl-L-methionine + a cytosine1962 in 23S rRNA => a 5-methylcytosine1962 in 23S rRNA + S-adenosyl-L-homocysteine + H+ (EC 2.1.1.191; RXN-11602)
   enzyme: 23S rRNA m5C1962 methyltransferase [Escherichia coli], encoded by rlmI (b0967); located in cytosol
- S-adenosyl-L-methionine + lactenocin => desmycosin + S-adenosyl-L-homocysteine + H+ (EC 2.1.1.-; RXN-15071)
   enzyme: lactenocin O-methyltransferase [Streptomyces fradiae], encoded by tylF (Q9S4D5); cofactors: Mg2+
- S-adenosyl-L-methionine + adenine37 in tRNA1val => S-adenosyl-L-homocysteine + an N6-methyladenine37 in tRNA1val + H+ (EC 2.1.1.223; RXN-12480)
   enzyme: tRNA m6A37 methyltransferase [Escherichia coli], encoded by yfiC (b2575); located in cytosol
- S-adenosyl-L-methionine + 1,6-didemethyltoxoflavin => 6-demethyltoxoflavin + S-adenosyl-L-homocysteine + H+ (EC 2.1.1.M46; RXN-19533)
   enzyme: 1,6-didemethyltoxoflavin N1-methyltransferase [Burkholderia thailandensis], encoded by BTH_II1283 (Q2T5S0)
- S-adenosyl-L-methionine + chondrochloren A => chondrochloren B + S-adenosyl-L-homocysteine + H+ (EC 2.1.1.M7; RXN-17065)
   enzyme: chondrochloren A methyltransferase [Chondromyces crocatus], encoded by cndI (B9ZUJ4)
- S-adenosyl-L-methionine + a guanine9 in tRNA => an N1-methylguanine9 in tRNA + S-adenosyl-L-homocysteine + H+ (EC 2.1.1.221; RXN-12459)
   enzyme: tRNA (guanine9-N1)-methyltransferase [Saccharomyces cerevisiae], encoded by TRM10 (YOL093W)
   enzyme: tRNA (guanine9-N1)-methyltransferase [Thermococcus kodakarensis], encoded by TK0422
- carbamoyl phosphate + N2-succinyl-L-ornithine <=> H+ + phosphate + N-succinyl-L-citrulline (EC 2.1.3.11; RXN-9778)
   enzyme: N-succinylornithine carbamoyltransferase [Bacteroides thetaiotaomicron], encoded by argF' (BT_3717)
- S-adenosyl-L-methionine + L-histidine => Nα-methyl-L-histidine + S-adenosyl-L-homocysteine + H+ (EC 2.1.1.44; RXN-14438)
   enzyme: Ergothioneine biosynthesis protein 1 [Neurospora crassa], encoded by egt-1 (NCU04343)
   enzyme: Histidine N-alpha-methyltransferase [Mycobacterium smegmatis], encoded by egtD (MSMEG_6247)
- S-adenosyl-L-methionine + a [trehalose-phosphate-synthase]-L-cysteine => S-adenosyl-L-homocysteine + a [trehalose-6-phosphate synthase]-S-methyl-L-cysteine + H+ (EC 2.1.1.318; RXN-16429)
   enzyme: [trehalose-6-phosphate synthase]-L-cysteine S-methyltransferase [Saccharomyces cerevisiae], encoded by CMT (I6WHP7); activated by Zn2+
- S-adenosyl-L-methionine + a phenolphthiotriol => S-adenosyl-L-homocysteine + a phenolphthiocerol + H+ (EC 2.1.1.M12; RXN-17241)
   enzyme: phenolphthiotriol methyltransferase [Mycobacterium tuberculosis], encoded by Rv2952
   enzyme: phenolphthiotriol methyltransferase [Mycobacterium bovis], encoded by Mb2976 (BQ2027_MB2976)
- S-adenosyl-L-methionine + dTDP-3-amino-4-dehydro-2,3,6-trideoxy-α-D-glucose => S-adenosyl-L-homocysteine + dTDP-3-N-methylamino-4-oxo-2,3,6-trideoxy-α-D-glucose + H+ (EC 2.1.1.-; RXN-13657)
   enzyme: dTDP-3-amino-4-oxo-2,3,6-trideoxy-α-D-glucose N-methyltransferase [Micromonospora megalomicea], encoded by megDIII (Q9F836)
- 2 S-adenosyl-L-methionine + an adenine37 in tRNA + 2 reduced [2Fe-2S] ferredoxin => S-adenosyl-L-homocysteine + L-methionine + 5'-deoxyadenosine + a 2-methyladenine37 in tRNA + 2 oxidized [2Fe-2S] ferredoxin (EC 2.1.1.-; RXN0-7007)
   enzyme: tRNA m2A37 methyltransferase [Escherichia coli], encoded by rlmN (b2517); cofactors: a [4Fe-4S] iron-sulfur cluster
- S-adenosyl-L-methionine + a guanine1516 in 16S rRNA => an N2-methylguanine1516 in 16S rRNA + S-adenosyl-L-homocysteine + H+ (EC 2.1.1.242; RXN0-6731)
   enzyme: 16S rRNA m2G1516 methyltransferase [Escherichia coli], encoded by rsmJ (b3497); located in cytosol
- an O4-methylthymine in DNA + a [protein]-L-cysteine => a thymine in DNA + a [protein]-S-methyl-L-cysteine (EC 2.1.1.63; RXN-17824)
   enzyme: O-4-methylthymine-DNA methyltransferase [Escherichia coli], encoded by ada (b2213); located in cytosol
   enzyme: O4-methylthymine-DNA methyltransferase [Escherichia coli], encoded by ogt (b1335); located in cytosol
- S-adenosyl-L-methionine + a [protein]-α-L-glutamate => S-adenosyl-L-homocysteine + a [protein]-L-glutamate-O5-methyl-ester (EC 2.1.1.80; CHER-RXN)
   enzyme: chemotaxis protein methyltransferase [Escherichia coli], encoded by cheR (b1884); inhibited by S-adenosyl-L-homocysteine; located in inner membrane (sensu Gram-negative Bacteria), cytosol
- (+)-sesamin + a tetrahydrofolate => (+)-demethylpiperitol + a 5,10-methylenetetrahydrofolate (EC 2.1.5.1; RXN-18465)
   enzyme: sesamin methylene transferase, gene not recorded (protein sesamine methylene transferase monomer)
   enzyme: sesamin methylene transferase [Sinomonas sp. No.22], encoded by sesA
- S-adenosyl-L-methionine + a 5-carboxymethylaminomethyluridine34 in tRNALeu => a 5-carboxymethylaminomethyl-2'-O-methyluridine34 in tRNALeu + S-adenosyl-L-homocysteine + H+ (EC 2.1.1.207; RXN-11865)
   enzyme: tRNA (5-carboxymethylaminomethyluridine)-ribose methyltransferase [Escherichia coli], encoded by trmL (b3606); located in cytosol
- S-adenosyl-L-methionine + a uracil2843 in 25S rRNA => S-adenosyl-L-homocysteine + an N3-methyluracil2843 in 25S rRNA + H+ (EC 2.1.1.312; RXN-15845)
   enzyme: 25S rRNA (uracil2843-N3)-methyltransferase [Saccharomyces cerevisiae], encoded by BMT6 (YLR063W)
- S-adenosyl-L-methionine + (R)-nicotine => (R)-nicotine isomethonium ion + S-adenosyl-L-homocysteine (EC 2.1.1.49; RXN66-82)
   enzyme: (R)-nicotine N-methyltransferase [Homo sapiens], encoded by INMT (O95050); cofactors: S-adenosyl-L-methionine
- S-adenosyl-L-methionine + a [protein] C-terminal S-farnesyl-L-cysteine => a [protein] C-terminal S-farnesyl-L-cysteine methyl ester + S-adenosyl-L-homocysteine (EC 2.1.1.100; 2.1.1.100-RXN)
   enzyme: protein-S-isoprenylcysteine O-methyltransferase [Arabidopsis thaliana], encoded by STE14A (At5g23320), STE14B (At5g08335)
- S-adenosyl-L-methionine + thiobenzoate => (S)-methyl thiobenzoate + S-adenosyl-L-homocysteine + H+ (EC 2.1.1.9; RXN-13725)
   enzyme: thiobenzoate-S-methyltransferase, gene not recorded (protein thiol methyltransferase); activated by K+; inhibited by Zn2+, Mg2+, Ca2+, Fe3+, Cu2+, Mn2+
   enzyme: thiol S-methyltransferase [Physcomitrella patens], encoded by SABATH1
- S-adenosyl-L-methionine + adenine1618 in 23S rRNA => an N6-methyladenine1618 in 23S rRNA + S-adenosyl-L-homocysteine + H+ (EC 2.1.1.181; RXN-11596)
   enzyme: 23S rRNA m6A1618 methyltransferase [Escherichia coli], encoded by rlmF (b0807); located in cytosol
- S-adenosyl-L-methionine + an N6-L-threonylcarbamoyladenine37 in tRNA => an N6-methyl-threonylcarbamoyladenosine 37 in tRNA + S-adenosyl-L-homocysteine + H+ (EC 2.1.1.-; RXN0-7114)
   enzyme: tRNA m6t6A37 methyltransferase [Escherichia coli], encoded by trmO (b0195); located in cytosol
- L-arginine + L-lysine => L-ornithine + L-homoarginine (EC 2.1.4.3; RXN-13073)
   enzyme: L-arginine:L-lysine amidinotransferase [Pseudomonas syringae], encoded by amtA (E5AX04)
- S-adenosyl-L-methionine + demethyldehydrophos => dehydrophos + S-adenosyl-L-homocysteine + H+ (EC 2.1.1.M5; RXN-12013)
   enzyme: desmethyl dehydrophos O-methyltransferase [Streptomyces luridus], encoded by dhpI (D7PC21); inhibited by S-adenosyl-L-homocysteine (noncompetitive)
- S-adenosyl-L-methionine + a [release factor]-L-glutamine => a [release factor]-N5-methyl-L-glutamine + S-adenosyl-L-homocysteine + H+ (EC 2.1.1.297; RXN-14992)
   enzyme: protein-(glutamine-N5) methyltransferase [Escherichia coli], encoded by prmC (b1212); located in cytosol
- S-adenosyl-L-methionine + an adenine22 in tRNA => N1-methyladenine22 in tRNA + S-adenosyl-L-homocysteine + H+ (EC 2.1.1.217; RXN-12472)
   enzyme: tRNA (adenine22-N1)-methyltransferase [Bacillus subtilis], encoded by trmK (BSU25180)
- S-adenosyl-L-methionine + 3-phenyl-2-oxopropanoate => (3S)-β-methyl-phenylpyruvate + S-adenosyl-L-homocysteine + H+ (EC 2.1.1.281; RXN-14468)
   enzyme: phenylpyruvate β-methyltransferase [Streptomyces hygroscopicus], encoded by mppJ (Q643C8)
- a DNA methyl phosphotriester + a [protein]-L-cysteine => DNAn + a [protein]-S-methyl-L-cysteine + H+ (EC 2.1.1.M37; RXN-17823)
   enzyme: methylphosphotriester-DNA-protein-cysteine S methyltransferase [Escherichia coli], encoded by ada (b2213); located in cytosol
- S-adenosyl-L-methionine + trans-aconitate => (E)-2-(methoxycarbonylmethyl)butenedioate + S-adenosyl-L-homocysteine (EC 2.1.1.145; 2.1.1.145-RXN)
   enzyme: Trans-aconitate 3-methyltransferase [Saccharomyces cerevisiae], encoded by TMT1 (YER175C); located in cytosol, cytoplasm
- S-adenosyl-L-methionine + a [protein]-L-arginine <=> S-adenosyl-L-homocysteine + [protein]-Nω-methyl-L-arginine + H+ (EC 2.1.1.321; RXN-16889)
   enzyme: [protein]-arginine ω-N-methyltransferase [Homo sapiens], encoded by PRMT1 (Q99873); located in cytoplasm, cytosol, nuclear lumen, nucleus
   enzyme: type III protein arginine methyltransferase [Homo sapiens], encoded by PRMT7 (Q9NVM4); located in cytosol, cytoplasm, nuclear lumen, nucleus, nucleolus
- S-adenosyl-L-methionine + a guanine1575 in 18S tRNA => S-adenosyl-L-homocysteine + an N7-methylguanine1575 in 18S rRNA (EC 2.1.1.309; RXN-15842)
   enzyme: 18S rRNA (guanine1575-N7)-methyltransferase [Saccharomyces cerevisiae], encoded by BUD23 (YCR047C)
- S-adenosyl-L-methionine + a uracil54 in tRNA => a 5-methyluracil54 in tRNA + S-adenosyl-L-homocysteine + H+ (EC 2.1.1.35; TRNA-URACIL-5--METHYLTRANSFERASE-RXN)
   enzyme: tRNA(m5U54)methyltransferase [Escherichia coli], encoded by trmA (b3965); activated by Mg2+; located in cytosol
- an O6-methylguanine in DNA + a [protein]-L-cysteine => a guanine in DNA + a [protein]-S-methyl-L-cysteine (EC 2.1.1.63; 2.1.1.63-RXN)
   enzyme: O6-alkylguanine-DNA-alkyltransferase [Escherichia coli], encoded by ogt (b1335); located in cytosol
   enzyme: O-6-methylguanine-DNA methyltransferase [Escherichia coli], encoded by ada (b2213); located in cytosol
- S-adenosyl-L-methionine + a guanine1835 in 23S rRNA => S-adenosyl-L-homocysteine + an N2-methylguanine1835  in 23S rRNA + H+ (EC 2.1.1.174; RXN-11635)
   enzyme: 23S rRNA m2G1835 methyltransferase [Escherichia coli], encoded by rlmG (b3084); located in cytosol
- S-adenosyl-L-methionine + (+)-taxifolin => S-adenosyl-L-homocysteine + (+)-3'-methyltaxifolin + H+ (EC 2.1.1.42; RXN-19657)
   enzyme: taxifolin 3'-O-methyltransferase [Oryza sativa], encoded by ROMT-9 (Os08g0157500)
- S-adenosyl-L-methionine + a cytosine1407 in 16S rRNA => S-adenosyl-L-homocysteine + a 5-methylcytosine1407 in 16S rRNA + H+ (EC 2.1.1.178; RXN-11593)
   enzyme: 16S rRNA m5C1407 methyltransferase [Escherichia coli], encoded by rsmF (b1835); located in cytosol
- 2 S-adenosyl-L-methionine + a guanine10 in tRNA => an N2-dimethylguanine10 in tRNA + 2 S-adenosyl-L-homocysteine + 2 H+ (EC 2.1.1.213; RXN-12373)
   enzyme: tRNA (guanine10-N2)-dimethyltransferase [Pyrococcus abyssi], encoded by PAB1283 (PYRAB16240)
- S-adenosyl-L-methionine + a guanine2445 in 23S rRNA => an N2-methylguanine2445 in 23S rRNA + S-adenosyl-L-homocysteine + H+ (EC 2.1.1.173; RXN-11574)
   enzyme: 23S rRNA m2G2445 methyltransferase [Escherichia coli], encoded by rlmL (b0948); located in cytosol
- 2 S-adenosyl-L-methionine + a guanine26 in tRNA => an N2dimethylguanine26 in tRNA + 2 S-adenosyl-L-homocysteine + 2 H+ (EC 2.1.1.216; RXN-12377)
   enzyme: tRNA (guanine26-N2)-dimethyltransferase [Saccharomyces cerevisiae], encoded by TRM1 (YDR120C)
- S-adenosyl-L-methionine + 7-(2-hydroxy-3-amino-3-carboxypropyl)-wyosine37 in tRNAPhe => 7-[4-methoxy-(2-hydroxy-3-amino-3-carboxypropyl)]-wyosine37 in tRNAPhe + S-adenosyl-L-homocysteine (EC 2.1.1.290; RXN-14539)
   enzyme: 7-(2-hydroxy-3-amino-3-carboxypropyl)-wyosine carboxycarbonylase [Saccharomyces cerevisiae], encoded by TYW4 (YOL141W)
- 2 S-adenosyl-L-methionine + 8-amino-8-demethylriboflavin => 2 S-adenosyl-L-homocysteine + roseoflavin + 2 H+ (EC 2.1.1.343; RXN-18564)
   enzyme: 8-amino-8-demethylriboflavin N,N-dimethyltransferase [Streptomyces davaonensis], encoded by rosA (BN159_8032)
- 3 S-adenosyl-L-methionine + a [histone H3]-L-lysine-27 => 3 S-adenosyl-L-homocysteine + a [histone H3] N6,N6,N6-trimethyl-L-lysine-27 + 3 H+ (EC 2.1.1.356; RXN-20618)
   enzyme: [histone-H3]-lysine-27 N-methyltransferase [Homo sapiens], encoded by KMT6A (Q15910); located in nucleus, cytoplasm, nuclear lumen
   enzyme: Histone-lysine N-methyltransferase EZH1 [Homo sapiens], encoded by KMT6B (Q92800); located in nuclear lumen, nucleus
- methanethiol + coenzyme M <=> methyl-CoM + HS- + H+ (EC 2.1.1.251; RXN-13229)
   enzyme: Methylated-thiol--coenzyme M methyltransferase [Methanosarcina barkeri], encoded by mtsA (Q48924)
- S-adenosyl-L-methionine + a 5'-hydroxy-3'-methoxyflavonoid => S-adenosyl-L-homocysteine + a 3',5'-dimethoxyflavonoid (EC 2.1.1.267; RXN-13956)
   enzyme: 5'-hydroxy-3'-methoxyflavonoid O-methyltransferase [Catharanthus roseus], encoded by CrOMT2 (Q8GSN1)
- 3 S-adenosyl-L-methionine + glycine => 3 S-adenosyl-L-homocysteine + glycine betaine + 3 H+ (EC 2.1.1.162; RXN-13406)
   enzyme: glycine/sarcosine/dimethylglycine N-methyltransferase [Actinopolyspora halophila], encoded by AF216283
- 2 S-adenosyl-L-methionine + an N-terminal-PPK-[protein] => 2 S-adenosyl-L-homocysteine + an N terminal N,N-dimethyl-PPK-[protein] + 2 H+ (EC 2.1.1.244; RXN-13226)
   enzyme: protein N-terminal methyltransferase [Homo sapiens], encoded by NTMT1 (AD-003)
- 2 S-adenosyl-L-methionine + arsenic triglutathione + H2O + 2 reduced thioredoxin => dimethylarsonite + 2 S-adenosyl-L-homocysteine + 3 glutathione + 2 oxidized thioredoxin + 2 H+ (EC 2.1.1.137; 2.1.1.137-RXN)
   enzyme: S-adenosyl-L-methionine:arsenite As-methyltransferase [Homo sapiens], encoded by AS3MT (Q9HBK9); located in cytosol
- 2 S-adenosyl-L-methionine + uroporphyrinogen-III => 2 S-adenosyl-L-homocysteine + precorrin-2 + H+ (EC 2.1.1.107; RXN-13403)
   enzyme: uroporphyrinogen-III C-methyltransferase [Escherichia coli], encoded by cysG (b3368); located in cytosol
   enzyme: uroporphyrinogen-III C-methyltransferase [Saccharomyces cerevisiae], encoded by MET1 (YKR069W)
   enzyme: Siroheme synthase [Salmonella enterica], encoded by cysG (STM3477)
   enzyme: Uroporphyrinogen-III C-methyltransferase [Methanobacterium ivanovii], encoded by corA (P29564)
   enzyme: Uroporphyrinogen-III C-methyltransferase [Pseudomonas denitrificans], encoded by cobA (P21631)
- S-adenosyl-L-methionine + cobalt-factor III + a reduced unknown electron carrier => S-adenosyl-L-homocysteine + cobalt-precorrin-4 + an oxidized unknown electron carrier (EC 2.1.1.272; RXN-14314)
   enzyme: cobalt-cofactor III methyltransferase [Bacillus megaterium], encoded by cbiH60 (O87689); cofactors: a [4Fe-4S] iron-sulfur cluster
- 2 S-adenosyl-L-methionine + a [protein]-L-arginine => 2 S-adenosyl-L-homocysteine + [protein]-Nω,N'ω-dimethyl-L-arginine + 2 H+ (EC 2.1.1.320; RXN-17120)
   enzyme: type II protein arginine methyltransferase [Homo sapiens], encoded by PRMT9 (Q6P2P2); located in cytoplasm
- 2 S-adenosyl-L-methionine + precorrin-6B => precorrin-8x + 2 S-adenosyl-L-homocysteine + CO2 + H+ (EC 2.1.1.132; 2.1.1.132-RXN)
   enzyme: precorrin-6B (C5,15) methyltransferase [Pseudomonas denitrificans], encoded by cobL (P21921)
- S-adenosyl-L-methionine + Nα,Nα-dimethyl-L-histidine => hercynine + S-adenosyl-L-homocysteine + H+ (EC 2.1.1.44; 2.1.1.44-RXN)
   enzyme: Ergothioneine biosynthesis protein 1 [Neurospora crassa], encoded by egt-1 (NCU04343)
   enzyme: Histidine N-alpha-methyltransferase [Mycobacterium smegmatis], encoded by egtD (MSMEG_6247)
- S-adenosyl-L-methionine + (R)-norreticuline => S-adenosyl-L-homocysteine + (R)-N-methylnorreticuline + 2 H+ (EC 2.1.1.-; RXN-19908)
   enzyme: (R)-norreticuline N-methyltransferase [Homo sapiens], encoded by INMT (O95050)
- 2 S-adenosyl-L-methionine + tricetin => tricin + 2 S-adenosyl-L-homocysteine + 2 H+ (EC 2.1.1.175; RXN-13196)
   enzyme: tricin synthase [Oryza sativa], encoded by ROMT-15 (Os08g0498100); cofactors: Mg2+
   enzyme: Tricetin 3',4',5'-O-trimethyltransferase [Triticum aestivum], encoded by OMT2 (Q38J50)
- 3 S-adenosyl-L-methionine + tricetin => 3 H+ + 3 S-adenosyl-L-homocysteine + 3',4',5'-O-trimethyltricetin (EC 2.1.1.169; RXN-11585)
   enzyme: Tricetin 3',4',5'-O-trimethyltransferase [Triticum aestivum], encoded by OMT2 (Q38J50)
- 2 S-adenosyl-L-methionine + dTDP-4-amino-2,3,4,6-tetradeoxy-α-D-erythro-hexopyranose => 2 S-adenosyl-L-homocysteine + dTDP-α-D-forosamine + 2 H+ (EC 2.1.1.324; RXN-17384)
   enzyme: dTDP-4-amino-2,3,4,6-tetradeoxy-D-glucose N,N-dimethyltransferase [Saccharopolyspora spinosa], encoded by spnS (Q9ALP0); cofactors: Mg2+
- 2 S-adenosyl-L-methionine + a [histone H3]-L-lysine-36 => 2 S-adenosyl-L-homocysteine + a [histone H3] N6,N6-dimethyl-L-lysine-36 + 2 H+ (EC 2.1.1.357; RXN-20652)
   enzyme: [histone-H3]-lysine-36 N-methyltransferase [Homo sapiens], encoded by KMT3B (Q96L73), NSD3 (DC28); located in nucleus
   enzyme: [histone-H3]-lysine-36 N-methyltransferase [Homo sapiens], encoded by SETMAR (Q53H47); located in nucleolus, nucleus
   enzyme: [histone-H3]-lysine-36 N-methyltransferase [Homo sapiens], encoded by NSD2 (O96028); located in cytoplasm, nucleus
   enzyme: [histone-H3]-lysine-36 N-methyltransferase [Homo sapiens], encoded by KMT3C (Q9NRG4); located in cytosol, cytoplasm, nucleus
- 3 S-adenosyl-L-methionine + a [histone H3]-L-lysine-36 => 3 S-adenosyl-L-homocysteine + a [histone H3] N6,N6,N6-trimethyl-L-lysine-36 + 3 H+ (EC 2.1.1.359; RXN-20619)
   enzyme: histone H3 lysine-36 N-trimethyltransferase [Saccharomyces cerevisiae], encoded by SET2 (YJL168C); located in cytosol, nucleus
- 3 S-adenosyl-L-methionine + an ornithine lipid => an N,N,N-trimethylornithine lipid + 3 S-adenosyl-L-homocysteine + 3 H+ (EC 2.1.1.344; RXN-18679)
   enzyme: ornithine lipid N-methyltransferase [Singulisphaera acidiphila], encoded by olsG (Sinac_1600)
- 2 S-adenosyl-L-methionine + norbaeocystin => 2 S-adenosyl-L-homocysteine + psilocybin + 2 H+ (EC 2.1.1.345; RXN-19093)
   enzyme: psilocybin synthase, gene not recorded
   enzyme: psilocybin synthase [Psilocybe cubensis], encoded by psiM
- 3 S-adenosyl-L-methionine + a [histone H3]-L-lysine-4 => 3 S-adenosyl-L-homocysteine + a [histone H3] N6,N6,N6-trimethyl-L-lysine-4 + 3 H+ (EC 2.1.1.354; RXN-20616)
   enzyme: [histone-H3]-lysine-4 N-methyltransferase [Homo sapiens], encoded by KMT2E (Q8IZD2); located in nuclear lumen, plasma membrane (sensu Animalia), cytoplasm, nucleus
   enzyme: histone-lysine N-methyltransferase [Homo sapiens], encoded by PRDM7 (Q9NQW5); located in nucleus
   enzyme: [histone-H3]-lysine-4 N-methyltransferase [Homo sapiens], encoded by KMT2D (Q9UMN6), KMT2F (O15047), KMT2C (Q8NEZ4), KMT2B (O14686); located in nuclear lumen, nucleus
   enzyme: [histone-H3]-lysine-4 N-methyltransferase [Homo sapiens], encoded by KMT3E (Q9H7B4); located in cytosol, cytoplasm, nuclear lumen, nucleus
   enzyme: [histone-H3]-lysine-4 N-methyltransferase [Homo sapiens], encoded by KMT2G (Q9UPS6), KMT2A (Q03164); located in nuclear lumen, cytosol, nucleus
   enzyme: [histone-H3]-lysine-4 N-methyltransferase [Homo sapiens], encoded by KMT3D (Q8NB12); located in cytoplasm, nucleus
   enzyme: [histone-H3]-lysine-4 N-methyltransferase [Homo sapiens], encoded by PRDM9 (Q9NQV7); located in nucleus
   enzyme: [histone-H3]-lysine-4 N-methyltransferase [Homo sapiens], encoded by KMT3C (Q9NRG4); located in cytosol, cytoplasm, nucleus
   enzyme: [histone-H3]-lysine-4 N-methyltransferase [Homo sapiens], encoded by KMT2H (Q9NR48); located in Golgi apparatus, nuclear lumen, nucleus
- S-adenosyl-L-methionine + a 3-(all-trans-polyprenyl)benzene-1,2-diol => a 2-methoxy-6-(all-trans-polyprenyl)phenol + S-adenosyl-L-homocysteine + H+ (EC 2.1.1.222; RXN-12160)
   enzyme: 2-polyprenyl-6-hydroxyphenol methylase [Homo sapiens], encoded by COQ3 (UG0215E05); located in mitochondrial inner membrane, mitochondrion
- 2 S-adenosyl-L-methionine + glycine => 2 S-adenosyl-L-homocysteine + N,N-dimethylglycine + 2 H+ (EC 2.1.1.156; RXN-13404)
   enzyme: glycine/sarcosine N-methyltransferase [Actinopolyspora halophila], encoded by AF216283
   enzyme: Glycine/sarcosine N-methyltransferase [Halorhodospira halochloris], encoded by AF216281 (Q9KJ22)
   enzyme: Glycine/sarcosine N-methyltransferase [Aphanothece halophytica], encoded by AB094497 (Q83WC4)
- 2 S-adenosyl-L-methionine + a [protein]-L-arginine => 2 S-adenosyl-L-homocysteine + [protein]-Nω,Nω-dimethyl-L-arginine + 2 H+ (EC 2.1.1.319; RXN-17121)
   enzyme: type I protein arginine methyltransferase [Homo sapiens], encoded by PRMT3 (O60678); located in ribosome, cytosol, cytoplasm
   enzyme: type I protein arginine methyltransferase [Homo sapiens], encoded by PRMT6 (Q96LA8); located in cytosol, nucleolus, nucleus
   enzyme: type I protein arginine methyltransferase [Homo sapiens], encoded by PRMT8 (Q9NR22); located in plasma membrane (sensu Animalia), cytosol
   enzyme: type I protein arginine methyltransferase [Homo sapiens], encoded by PRMT2 (P55345); located in cytosol, cytoplasm, nucleolus, nuclear lumen, nucleus
   enzyme: type I protein arginine methyltransferase [Homo sapiens], encoded by PRMT4 (Q86X55); located in nucleus, cytosol, cytoplasm, nuclear lumen
- 2 S-adenosyl-L-methionine + squalene => 3,22-dimethyl-1,2,23,24-tetradehydro-2,3,22,23-tetrahydrosqualene + 2 S-adenosyl-L-homocysteine + 2 H+ (EC 2.1.1.262; RXN-13752)
   enzyme: Squalene methyltransferase 1 [Botryococcus braunii], encoded by TMT-1 (H2E7T5)
   enzyme: Squalene methyltransferase 2 [Botryococcus braunii], encoded by TMT-2 (H2E7T6)
- S-adenosyl-L-methionine + a cytidine2498 in 23S rRNA => a 2-O-methylcytidine2498 in 23S rRNA + S-adenosyl-L-homocysteine + H+ (EC 2.1.1.186; RXN-11589)
   enzyme: 23S rRNA 2'-O-ribose C2498 methyltransferase [Escherichia coli], encoded by rlmM (b2806); located in cytosol
- 3 S-adenosyl-L-methionine + a [histone H3]-L-lysine-79 => 3 S-adenosyl-L-homocysteine + a [histone H3] N6,N6,N6-trimethyl-L-lysine-79 + 3 H+ (EC 2.1.1.360; RXN-20620)
   enzyme: [histone-H3]-lysine-79 N-methyltransferase [Homo sapiens], encoded by KMT4 (Q8TEK3); located in nuclear lumen, nucleus
- S-adenosyl-L-methionine + 8-hydroxykaempferol => 8-methoxykaempferol + S-adenosyl-L-homocysteine + H+ (EC 2.1.1.88; RXN-15525)
   enzyme: 8-hydroxykaempferol 8-O-methyltransferase, gene not recorded (protein 8-hydroxyflavonol 8-O-methyltransferase); activated by Mg2+; inhibited by 8-methoxykaempferol (competitive), EDTA, S-adenosyl-L-homocysteine (noncompetitive)
- S-adenosyl-L-methionine + a [histone H3]-L-lysine-4 => S-adenosyl-L-homocysteine + a [histone H3]-N6-methyl-L-lysine-4 + H+ (EC 2.1.1.364; RXN-20598)
   enzyme: Histone-lysine N-methyltransferase SETD7 [Homo sapiens], encoded by KMT7 (Q8WTS6); located in nucleolus, nucleus
- 3 S-adenosyl-L-methionine + a [histone H3]-L-lysine-9 => 3 S-adenosyl-L-homocysteine + a [histone H3] N6,N6,N6-trimethyl-L-lysine-9 + 3 H+ (EC 2.1.1.355; RXN-20617)
   enzyme: [histone-H3]-lysine-9 N-methyltransferase [Homo sapiens], encoded by KMT1B (Q9H5I1); located in nucleus
   enzyme: [histone-H3]-lysine-9 N-methyltransferase [Homo sapiens], encoded by KMT1D (Q9H9B1), KMT1A (O43463), KMT1C (Q96KQ7); located in nuclear lumen, nucleus
   enzyme: [histone-H3]-lysine-9 N-methyltransferase [Homo sapiens], encoded by KMT8 (Q13029); located in Golgi apparatus, nucleus
   enzyme: [histone-H3]-lysine-9 N-methyltransferase [Homo sapiens], encoded by KMT1E (Q15047); located in plasma membrane (sensu Animalia), cytosol, nuclear lumen, nucleus, cytoskeleton
   enzyme: [histone-H3]-lysine-9 N-methyltransferase [Homo sapiens], encoded by KMT1F (Q96T68); located in cytosol, nuclear lumen, nucleus
- S-adenosyl-L-methionine + a cytidine1920 in 23S rRNA => a 2'-O-methylcytidine1920 in 23S rRNA + S-adenosyl-L-homocysteine + H+ (EC 2.1.1.226; RXN-12463)
   enzyme: 23S rRNA (cytidine1920-2'-O)-methyltransferase [Mycobacterium tuberculosis], encoded by tlyA (Rv1694)
- 2 S-adenosyl-L-methionine + trans-resveratrol => 2 S-adenosyl-L-homocysteine + pterostilbene + 2 H+ (EC 2.1.1.240; RXN-12805)
   enzyme: resveratrol 3,5-O-dimethyltransferase [Vitis vinifera], encoded by ROMT (VIT_12s0028g01880)
- 2 S-adenosyl-L-methionine + 3-(aminomethyl)indole => gramine + 2 S-adenosyl-L-homocysteine + 2 H+ (EC 2.1.1.340; RXN-18224)
   enzyme: 3-aminomethylindole N-methyltransferase [Hordeum vulgare], encoded by NMT (Q96565)
- 2 S-adenosyl-L-methionine + sarcosine => 2 S-adenosyl-L-homocysteine + glycine betaine + 2 H+ (EC 2.1.1.157; RXN-13405)
   enzyme: sarcosine/dimethylglycine N-methyltransferase [Actinopolyspora halophila], encoded by AF216283
   enzyme: Sarcosine/dimethylglycine N-methyltransferase [Halorhodospira halochloris], encoded by AF216282 (Q9KJ21)
